Mirlet7a-2 (MGI:MGI:3619049)
Organism: Mus musculus
Type: Gene Ontology causal activity model

Annotated activities:
- Mirlet7a-2 acts causally upstream of or within positive regulation of gene expression (occurs in embryonic stem cell; input Cdh11) [genetic interaction: PMID 23152446]
- Mirlet7a-2 acts causally upstream of or within regulation of miRNA-mediated gene silencing (input Trim71) [direct assay: PMID 19898466]
- Mirlet7a-2 acts causally upstream of or within positive regulation of gene expression (occurs in embryonic stem cell; input Snai1) [genetic interaction: PMID 23152446]
- Mirlet7a-2 acts causally upstream of or within positive regulation of gene expression (occurs in embryonic stem cell; input Mesp1) [genetic interaction: PMID 23152446]
- Mirlet7a-2 acts causally upstream of or within embryo implantation [direct assay: PMID 18556655]
- Mirlet7a-2 acts causally upstream of or within miRNA-mediated post-transcriptional gene silencing [genetic interaction: PMID 23152446]
- Mirlet7a-2 acts causally upstream of or within cellular response to lipopolysaccharide [direct assay: PMID 18762567]
- Mirlet7a-2 acts causally upstream of or within negative regulation of gene expression [genetic interaction: PMID 23152446]
- Mirlet7a-2 acts causally upstream of or within positive regulation of gene expression (occurs in embryonic stem cell; input Kdr) [genetic interaction: PMID 23152446]
- Mirlet7a-2 acts causally upstream of or within response to bacterium [expression pattern: PMID 24205035]
- Mirlet7a-2 acts causally upstream of or within cellular response to amino acid stimulus (occurs in liver) [direct assay: PMID 20548288]
- Mirlet7a-2 acts causally upstream of or within negative regulation of gene expression (occurs in neural stem cell) [direct assay: PMID 18604195]
- Mirlet7a-2 has protein binding; input Lin28a [physical interaction: PMID 19812317]
Other statements:
- Mirlet7a-2 (located in cytoplasm) [direct assay: PMID 18604195]
- Mirlet7a-2 (part of RISC complex) [direct assay: PMID 23185045]